Organism: Homo sapiens
Source: miRTarBase
Content: experimentally tested microRNA to target interactions; genes are those of the organism named

Weak evidence from HITS-CLIP, PMID 19536157 (11):
BTNL3, CD200R1, DPYSL5, OGG1, RRM2, SCAND3, SNX12, SOWAHA, STK35, ZCCHC24, ZNF503

Weak evidence from HITS-CLIP, PMID 22927820 (2):
SNX27, ZNF674

Weak evidence from HITS-CLIP, PMID 23313552 (83):
- ZNF17 (zinc finger protein 17)
- QPCTL (glutaminyl-peptide cyclotransferase like)
- GAPVD1 (GTPase activating protein and VPS9 domains 1)
- ZYG11A (zyg-11 family member A, cell cycle regulator)
- SLC1A5 (solute carrier family 1 member 5)
- SPAST (spastin)
- EPG5 (ectopic P-granules 5 autophagy tethering factor)
- SLC60A1 (solute carrier family 60 member 1)
- PJVK (pejvakin)
- PIGR (polymeric immunoglobulin receptor)
- PNMA2 (PNMA family member 2)
- TMPRSS12 (transmembrane serine protease 12)
- CLCC1 (chloride channel CLIC like 1)
- MOCS3 (molybdenum cofactor synthesis 3)
- ZNF460 (zinc finger protein 460)
- AGTRAP (angiotensin II receptor associated protein)
- GOLGA3 (golgin A3)
- RETREG2 (reticulophagy regulator family member 2)
- ZNF681 (zinc finger protein 681)
- SCNM1 (sodium channel modifier 1)
- ZNF641 (zinc finger protein 641)
- PRR13 (proline rich 13)
- ZMYM1 (zinc finger MYM-type containing 1)
- ZNF548 (zinc finger protein 548)
- NCMAP (non-compact myelin associated protein)
- DTD2 (D-aminoacyl-tRNA deacylase 2)
- CEP104 (centrosomal protein 104)
- HBS1L (HBS1 like translational GTPase)
- MOB3A (MOB kinase activator 3A)
- HAVCR1 (hepatitis A virus cellular receptor 1)
- MSL2 (MSL complex subunit 2)
- PURB (purine rich element binding protein B)
- AGXT2 (alanine--glyoxylate aminotransferase 2)
- ZNF117 (zinc finger protein 117)
- WARS1 (tryptophanyl-tRNA synthetase 1)
- AGBL5 (AGBL carboxypeptidase 5)
- PLLP (plasmolipin)
- GLUL (glutamate-ammonia ligase)
- CCDC120 (coiled-coil domain containing 120)
- FBXO45 (F-box protein 45)
- GP5 (glycoprotein V platelet)
- TTC21B (tetratricopeptide repeat domain 21B)
- CDH7 (cadherin 7)
- MICOS10 (mitochondrial contact site and cristae organizing system subunit 10)
- TACO1 (translational activator of cytochrome c oxidase I)
- MED16 (mediator complex subunit 16)
- TMEM120B (transmembrane protein 120B)
- EVI5 (ecotropic viral integration site 5)
- C3 (complement C3)
- ATXN3 (ataxin 3)
- KIAA1328 (KIAA1328)
- ARL10 (ARF like GTPase 10)
- ZNF749 (zinc finger protein 749)
- CAMLG (calcium modulating ligand)
- DHODH (dihydroorotate dehydrogenase (quinone))
- ZNF417 (zinc finger protein 417)
- SNRPD3 (small nuclear ribonucleoprotein D3 polypeptide)
- SYTL3 (synaptotagmin like 3)
- RAB33B (RAB33B, member RAS oncogene family)
- C11orf58 (chromosome 11 open reading frame 58)
- FYTTD1 (forty-two-three domain containing 1)
- ZNF695 (zinc finger protein 695)
- COX18 (cytochrome c oxidase assembly factor COX18)
- GPKOW (G-patch domain and KOW motifs)
- DHDDS (dehydrodolichyl diphosphate synthase subunit)
- GARIN1A (golgi associated RAB2 interactor 1A)
- SLC27A1 (solute carrier family 27 member 1)
- MRNIP (MRN complex interacting protein)
- ZNF708 (zinc finger protein 708)
- INMT (indolethylamine N-methyltransferase)
- RAB4A (RAB4A, member RAS oncogene family)
- CCDC80 (coiled-coil domain containing 80)
- MANSC1 (MANSC domain containing 1)
- TES (testin LIM domain protein)
- GEMIN4 (gem nuclear organelle associated protein 4)
- NDUFS5 (NADH:ubiquinone oxidoreductase subunit S5)
- LLGL1 (LLGL scribble cell polarity complex component 1)
- ANKRD40 (ankyrin repeat domain 40)
- MYADM (myeloid associated differentiation marker)
- YME1L1 (YME1 like 1 ATPase)
- GPBP1 (GC-rich promoter binding protein 1)
- ADIPOQ (adiponectin, C1Q and collagen domain containing)
- SIT1 (signaling threshold regulating transmembrane adaptor 1)

Weak evidence from HITS-CLIP, PMID 23706177 (21):
- ARL8B (ARF like GTPase 8B)
- BRI3BP (BRI3 binding protein)
- COX6B1 (cytochrome c oxidase subunit 6B1)
- DUSP19 (dual specificity phosphatase 19)
- EIF4A3 (eukaryotic translation initiation factor 4A3)
- EXOSC2 (exosome component 2)
- F2RL2 (coagulation factor II thrombin receptor like 2)
- IBA57 (iron-sulfur cluster assembly factor IBA57)
- IKZF3 (IKAROS family zinc finger 3)
- INTS7 (integrator complex subunit 7)
- ITGA3 (integrin subunit alpha 3)
- MAPK1IP1L (mitogen-activated protein kinase 1 interacting protein 1 like)
- PHACTR4 (phosphatase and actin regulator 4)
- PLEKHB2 (pleckstrin homology domain containing B2)
- PRIM2 (DNA primase subunit 2)
- PRXL2C (peroxiredoxin like 2C)
- SAR1A (secretion associated Ras related GTPase 1A)
- SLC11A2 (solute carrier family 11 member 2)
- SLC38A7 (solute carrier family 38 member 7)
- SMS (spermine synthase)
- TRMT9B (tRNA methyltransferase 9B (putative))

Weak evidence from HITS-CLIP, PMID 23824327 (172):
ABI2, ACAA2, ACAP2, AFG2A, AGAP9, AHR, AKIP1, ANGPT4, APOBEC3F, AQP6, ARMH3, ARSK, ATF6, ATL3, ATP1B4, ATP6V1A, CAPN7, CAPZB, CBY3, CCDC77, CD3D, CD40LG, CDKAL1, CEP43, CEP97,
CERT1, CHMP1B, CHORDC1, CLEC7A, COXFA4P1, CPSF2, CRCP, CRIPT, CRKL, CRTAP, CSTF1, DESI1, DNAH9, DNAL1, DOCK7, DSEL, DSN1, EBNA1BP2, ERCC6L2, FAT3, FBXW8, FOSL2, FRRS1, GCNT4, GGCX,
GLP2R, GPC4, GRWD1, HECTD3, HINT1, HOOK3, HSD17B12, IGF1, IGSF6, ING1, ITGB3, KIAA1210, KIF1C, KLHL21, KLHL26, KLLN, LINC00598, LONRF2, LRIG2, LRRC47, LYSET, MACF1, MBL2, MCF2L2, MED28,
MMAB, MOB1B, MRPS16, MTMR10, MYH9, NAV1, NDUFA7, NKRF, NPR1, NUDT19, NUP155, OSBPL10, OSBPL2, PAPOLA, PCDHB11, PDE7A, PGAM5, PLCE1, PLD6, PLEKHA1, PLEKHH1, PMPCA, POLR2J3, POLR3D, POLR3K,
POPDC1, PPEF2, PPM1D, PPM1L, PPTC7, PRICKLE1, PRRG4, PTRH2, RAB36, RAP2B, RASSF9, RBMS2, RFTN2, RHOF, RNF24, RPL7L1, RRAD, SCD5, SGTB, SLC10A6, SLC16A4, SLC19A3, SLC1A2, SLC25A34, SLC29A4,
SLFN12L, SMAD9, SMTNL2, SNRPD1, SNX1, SSR1, SSR3, STK4, STRIP2, SYNJ2, TASOR, TBC1D19, TESMIN, THAP5, TIAL1, TMEM91, TMPPE, TMPRSS11BNL, TMTC1, TOR1AIP2, TOX4, TRAF3IP2, TRIM13, TRIM65, TRIM66,
TRUB2, TTC39B, UBE2D4, UBXN2B, ULBP3, UPK3BL1, UQCRQ, WDR75, WIZ, WWTR1, XKR4, ZKSCAN3, ZNF124, ZNF280C, ZNF284, ZNF324B, ZNF451, ZNF500, ZNF665, ZNF701, ZNF770, ZNF878

Weak evidence from HITS-CLIP, PMID 24906430 (2):
- UBLCP1 (ubiquitin like domain containing CTD phosphatase 1)
- ITGA11 (integrin subunit alpha 11)

Weak evidence from HITS-CLIP, PMID 27418678 (9):
- ARL5C (ARF like GTPase 5C)
- MAPKAPK5 (MAPK activated protein kinase 5)
- MATN3 (matrilin 3)
- NRIP3 (nuclear receptor interacting protein 3)
- RAB21 (RAB21, member RAS oncogene family)
- RBM43 (RNA binding motif protein 43)
- SHISA2 (shisa family member 2)
- TRAPPC2 (trafficking protein particle complex subunit 2)
- TVP23C (trans-golgi network vesicle protein 23 homolog C)

Weak evidence from PAR-CLIP, PMID 20371350 (20):
SUSD1, HES6, ONECUT3, DNAJC24, TPCN2, GCFC2, SLC35E2A, IQSEC3, THRA, GPR173, DNAH10OS, LINC02907, RAB11B, RPP25, PLAGL2, ARPC3, ZBTB37, GPRC5C, EXOC8, ATP6V1B1

Weak evidence from PAR-CLIP, PMID 21572407 (5):
ADAR BMP3 KLF8 TRIM44 TSPYL1

Weak evidence from PAR-CLIP, PMID 22012620 (4):
VSTM5, IER5, RPRD2, PHC1

Weak evidence from PAR-CLIP, PMID 22100165 (5):
- BEST3 (bestrophin 3)
- CFAP65 (cilia and flagella associated protein 65)
- JUN (Jun proto-oncogene, AP-1 transcription factor subunit)
- RAD51B (RAD51 paralog B)
- ZNF491 (zinc finger protein 491)

Weak evidence from PAR-CLIP, PMID 22291592 (2):
DYRK1B, TAGLN

Weak evidence from PAR-CLIP, PMID 23446348 (33):
ALG10B, RPP30, NCKIPSD, SUMF2, RAD51, ZFAND4, CEP20, GNG4, TMEM11, DFFA, DNAJC8, UBXN2A, SLC25A45, ZNF250, ARL5B, CDKN1B, ZNF860, FBXW2, ESCO2, NRF1, IRAK3, TMEM167A, CPM, LSG1, UBL4A,
PDGFRA, SUGT1, DNAH17, TMEM41B, DUSP28, RRP7A, ZCCHC8, METTL14

Weak evidence from PAR-CLIP, PMID 23592263 (231):
ACADL, ADA2, AGO2, AIP, AK2, AMER1, ANKRD13B, ANKRD45, ARHGAP31, ARL8A, ASB6, ASCL2, ASXL1, ATP2A3, B3GALT5, BDNF-AS, BTF3L4, BTG2, C10orf55, C1D, C20orf96, CACNB1, CALR, CAMK2A, CAPN15,
CARM1, CASZ1, CBS, CCL22, CDK14, CES3, CHRDL1, CIAPIN1, CLSPN, CLSTN1, CNBP, CNOT6L, COL5A1, CREBL2, CRISPLD2, CRLF3, CST9, CTDNEP1, CTDSP2, CYP20A1, CYP2W1, DDX19A, DHX40, DISC1, DLGAP3,
DNLZ, DPH2, DPM2, DUSP7, EIF5AL1, EMID1, ENTPD7, EPHB2, FADS6, FBXL18, FEM1A, FN3KRP, FTSJ3, GATA6, GCDH, GPATCH3, HACE1, HAP1, HAUS3, HAVCR2, HHIP, HLA-A, HMGXB4, HOXB13, HOXC4,
IGFBP4, INO80E, IP6K1, ISL2, KANSL1, KBTBD12, KCNA5, KCNK3, KCTD2, KHSRP, KRT80, LAX1, LINGO3, LRRC20, MARK2, MAT1A, MAT2A, MAVS, MAZ, MBD6, MEX3A, MGAT5B, MIGA2, MINK1, MLLT1,
MLXIP, MNT, MORN4, MPLKIP, MRPL12, MSI1, MYH14, NAT9, NAV2, NCOR2, NDUFA5, NEUROD2, NFAT5, NFIC, NFIX, NGFR, NKX6-2, NLGN2, NOA1, NOL10, NOVA2, NRBP1, NRGN, NUP43, OPA3,
OTULINL, PARP11, PARS2, PDE7B, PGAM4, PGM2L1, PGPEP1, PHAX, PHF12, PHYHIP, PITPNA, PKNOX2, PLEKHA3, PLEKHG2, PLXND1, PNPLA6, POTEG, POTEM, PPFIA3, PPP2R2B, PRP4K, PRR12, PRRT2, PTPRE, QDPR,
QSOX2, RAB2B, RAB7A, RASD1, RBM8A, RFT1, RICTOR, RNF111, RNF157, RPS6KA4, SACK1B, SACK1H, SAMD10, SCAMP4, SCD, SEMA3F, SERAC1, SESN2, SFT2D2, SH3TC2, SIPA1, SLC29A1, SLC35F6, SLC47A1, SLC7A5,
SLITRK5, SNU13, SNX19, SRCIN1, SREBF1, SREBF2, SRRD, SSBP2, SSTR1, STARD3, STK11, STOML3, STRN4, SUMO1, SYNGR1, TANGO2, TBC1D25, TBXA2R, TET3, TIGD5, TJP3, TLCD2, TM6SF2, TMEM184C, TMEM209,
TMEM239, TMEM63C, TMPRSS5, TOMM20, TP53, TRAF6, TSPYL4, TTF2, TTLL1, TTLL9, UBE2B, UBE2S, UST, VPS37C, WAC, WNT7B, XRCC6, YAE1, YIPF2, ZBTB7B, ZFHX3, ZFP69B, ZNF134, ZNF317, ZNF394,
ZNF490, ZNF557, ZNF562, ZNF584, ZNF70, ZNF740

Weak evidence from PAR-CLIP, PMID 23708386 (1):
IFFO2

Weak evidence from PAR-CLIP, PMID 24398324 (8):
- H2BC5 (H2B clustered histone 5)
- KRT8 (keratin 8)
- LONRF3 (LON peptidase N-terminal domain and ring finger 3)
- MKNK2 (MAPK interacting serine/threonine kinase 2)
- PLCG2 (phospholipase C gamma 2)
- SNTN (sentan, cilia apical structure protein)
- ZCCHC3 (zinc finger CCHC-type containing 3)
- ZFP36L1 (ZFP36 like 1 zinc finger CCCH-type)

Weak evidence from PAR-CLIP, PMID 26701625 (128):
KMT2D, SH3BP1, ARHGAP39, NECTIN1, TRAPPC10, SLC2A4RG, GPRC5A, SART3, GEN1, JAKMIP3, SETD7, ALDOA, BICDL1, AHDC1, ZBTB3, ANKRD52, PGBD4, NCEH1, TPPP, TRMU, SIN3A, C17orf75, DUSP4, FKBP8, CDCP1,
ELFN2, MYPN, MAP2K7, WDR45B, HOXB6, PLXNA1, YY1, PEX26, PELP1, CBX6, LSM2, SPEM1, LMNB2, GPR107, GPS1, PCCB, FZD7, MICB, DCAKD, GIPC1, TGFBR3L, GET3, EIF1AD, TMEM127, PHC2,
MYO18A, C8orf82, C11orf98, SUPT7L, TSKU, SLC16A3, NBL1, NR1H2, ZNF726, NPLOC4, NTSR1, PNPLA2, PTPA, PPP2R1A, FAHD1, NIBAN2, MICOS10-NBL1, KLHL36, RNF187, GTF3C1, CDKN1A, KDM6B, TERF1, SLC5A5, ADRM1,
KLHDC10, PFKFB3, MUC3A, PTGES2, CLEC17A, SUSD6, MLEC, TTC9C, ADGRF2P, CDC37, SNX11, LASP1, RAB1B, STX1A, USP22, SPEF1, TCTN2, CRY2, PLCD3, SENP2, RALY, SSU72, CD44, FURIN, PPP1R9B,
HOXC8, ZNF560, BCL2L1, NPTXR, TTYH3, SMTN, EFNB1, ECE1, YWHAZ, CHST1, SPRY4, ZNF587, AP2M1, MRPL44, EIF5A, PEAK1, ADGRL1, CAPN1, TRIR, OGDH, PGAM1, CFL1, CBX2, KLC2, ELL,
FOXO6, HLA-C, NACC1

Weak evidence from PAR-CLIP, PMID 27292025 (88):
- ABCG8 (ATP binding cassette subfamily G member 8)
- ZNF329 (zinc finger protein 329)
- TRAPPC2B (trafficking protein particle complex subunit 2B)
- BCL10 (BCL10 immune signaling adaptor)
- MYBL2 (MYB proto-oncogene like 2)
- ZSCAN22 (zinc finger and SCAN domain containing 22)
- SENP5 (SUMO specific peptidase 5)
- FOXK1 (forkhead box K1)
- BKGD (beta-keto-L-gulonate decarboxylase)
- MRPS23 (mitochondrial ribosomal protein S23)
- GNAI3 (G protein subunit alpha i3)
- MSMO1 (methylsterol monooxygenase 1)
- INTS13 (integrator complex subunit 13)
- RIF1 (replication timing regulatory factor 1)
- FOXP4 (forkhead box P4)
- RASA4 (RAS p21 protein activator 4)
- ULK2 (unc-51 like autophagy activating kinase 2)
- UNK (unk zinc finger)
- YPEL2 (yippee like 2)
- RESF1 (retroelement silencing factor 1)
- CRPPA (CDP-L-ribitol pyrophosphorylase A)
- TCF23 (transcription factor 23)
- GINM1 (glycosylated integral membrane protein 1)
- IGSF8 (immunoglobulin superfamily member 8)
- XTBD1 (XRN2 binding domain containing 1)
- ZNF790 (zinc finger protein 790)
- TGS1 (trimethylguanosine synthase 1)
- MORC4 (MORC family CW-type zinc finger 4)
- RPL18A (ribosomal protein L18a)
- PDZD8 (PDZ domain containing 8)
- TXNDC16 (thioredoxin domain containing 16)
- PLEKHG3 (pleckstrin homology and RhoGEF domain containing G3)
- GCNT3 (glucosaminyl (N-acetyl) transferase 3, mucin type)
- MYOM2 (myomesin 2)
- SPATA2 (spermatogenesis associated 2)
- PPP1R12B (protein phosphatase 1 regulatory subunit 12B)
- TRMO (tRNA methyltransferase O)
- GNPTG (N-acetylglucosamine-1-phosphate transferase subunit gamma)
- CLPB (ClpB family mitochondrial disaggregase)
- SP140L (SP140 like nuclear body protein)
- MDM2 (MDM2 proto-oncogene)
- FBXO48 (F-box protein 48)
- TMED10 (transmembrane p24 trafficking protein 10)
- PHB2 (prohibitin 2)
- NPC1L1 (NPC1 like intracellular cholesterol transporter 1)
- SERTAD1 (SERTA domain containing 1)
- CCSER2 (coiled-coil serine rich protein 2)
- LRRC3C (leucine rich repeat containing 3C)
- SIGLEC14 (sialic acid binding Ig like lectin 14)
- PTK6 (protein tyrosine kinase 6)
- TOLLIP (toll interacting protein)
- VPS53 (VPS53 subunit of GARP complex)
- RDH10 (retinol dehydrogenase 10)
- EEF2K (eukaryotic elongation factor 2 kinase)
- YES1 (YES proto-oncogene 1, Src family tyrosine kinase)
- RAB5B (RAB5B, member RAS oncogene family)
- TYRO3 (TYRO3 protein tyrosine kinase)
- FDXACB1 (ferredoxin-fold anticodon binding domain containing 1)
- ZDHHC24 (zDHHC palmitoyltransferase 24)
- SCRG1 (stimulator of chondrogenesis 1)
- WFDC8 (WAP four-disulfide core domain 8)
- REEP3 (receptor accessory protein 3)
- ASPA (aspartoacylase)
- DMKN (dermokine)
- CDR1 (cerebellar degeneration related 1)
- RANBP6 (RAN binding protein 6)
- CYTH2 (cytohesin 2)
- TNNI1 (troponin I1, slow skeletal type)
- CDC42EP4 (CDC42 effector protein 4)
- OCIAD2 (OCIA domain containing 2)
- PPFIBP1 (PPFIB scaffold protein 1)
- CYP51A1 (cytochrome P450 family 51 subfamily A member 1)
- CD180 (CD180 molecule)
- SCO1 (synthesis of cytochrome C oxidase 1)
- ESF1 (ESF1 nucleolar pre-rRNA processing protein)
- HEXA (hexosaminidase subunit alpha)
- PRR5-ARHGAP8 (PRR5-ARHGAP8 readthrough)
- TTL (tubulin tyrosine ligase)
- S1PR2 (sphingosine-1-phosphate receptor 2)
- CGNL1 (cingulin like 1)
- SRSF7 (serine and arginine rich splicing factor 7)
- NOL9 (nucleolar protein 9)
- ZNF713 (zinc finger protein 713)
- FAM151B (family with sequence similarity 151 member B)
- IRGQ (immunity related GTPase Q)
- DNTTIP2 (deoxynucleotidyltransferase terminal interacting protein 2)
- USP6NL (USP6 N-terminal like)
- TRIM72 (tripartite motif containing 72)

microRNA: hsa-miR-6883-5p
